Drug: Etoperidone hydrochloride (USAN)
KEGG drug D04105
Also called: Etonin (TN)

## Properties
  Formula: C19H28ClN5O. HCl
  Exact mass: 413.1749
  Mol weight: 414.37

## Efficacy
  Antidepressant

## Class
  Neuropsychiatric agent
  DG01659  Selective serotonin reuptake inhibitor (SSRI)

## Classification
  Anatomical Therapeutic Chemical (ATC) classification > N NERVOUS SYSTEM > N06 PSYCHOANALEPTICS > N06A ANTIDEPRESSANTS > N06AB Selective serotonin reuptake inhibitors > N06AB09 Etoperidone
  Drug groups > Neuropsychiatric agent > DG01659  Selective serotonin reuptake inhibitor (SSRI)

## Comment
  ATC code: N06AB09

## Cross-references
  CAS: 57775-22-1
  PubChem: 47206057
  LigandBox: D04105
  J-GLOBAL: J300.172E
